Target: EIF4G2
Organism: Homo sapiens
Identifier: P78344
Protein name: Eukaryotic translation initiation factor 4 gamma 2

Regulation collected from pathway and interaction resources:
- CASP3 (Caspase-3) inhibits (majority of sources) or activates EIF4G2 [CA1, Cui2007, HPRD, SPIKE, Wang; PMID 10371215, 11175261, 10611228, 10672017]
- EIF4G2 (Eukaryotic translation initiation factor 4 gamma 2) activates EIF4G2 [HINT, SPIKE; PMID 18722383, 23478064, 11943866, 18003655]
- EIF3J (Eukaryotic translation initiation factor 3 subunit J) activates EIF4G2 [CA1, Cui2007, DOMINO, SPIKE, Wang; PMID 11022043, 16932749]
- CDK1 (Cyclin-dependent kinase 1) activates EIF4G2 [PhosphoSite, SIGNOR, iPTMnet; PMID 29530922]
- CSNK2A1 (Casein kinase II subunit alpha) activates EIF4G2 [PhosphoSite, SIGNOR, iPTMnet; PMID 29530922]
- EIF3A+EIF3B+EIF3C+EIF3D+EIF3E+EIF3F+EIF3G+EIF3H+EIF3I+EIF3J+EIF3K+EIF3L+EIF3M complex activates EIF4G2 [SIGNOR; PMID 17581632]
- MKNK1 (MAP kinase-interacting serine/threonine-protein kinase 1) acts on EIF4G2 [Cui2007, HPRD, InnateDB, PhosphoPoint, SPIKE, Wang; PMID 9878069]
- Signalling regulators without a cited paper, each activates EIF4G2: CASP1, CASP10, CASP2, CASP4, CASP5, CASP6, CASP7, CASP8, CASP9 [Wang]
- AR (Androgen receptor) regulates transcription of EIF4G2 [HTRIdb; PMID 20610535]
- hsa-let-7d targets the mRNA of EIF4G2 [miRecords; PMID 19939273]
- hsa-let-7g targets the mRNA of EIF4G2 [miRecords; PMID 19939273]
- hsa-let-7i targets the mRNA of EIF4G2 [miRecords; PMID 19939273]
- Phosphorylation at Thr508 by CDK1 [PhosphoSite, SIGNOR; PMID 29530922]
- Phosphorylation at Ser902 by CSNK2A1 [PhosphoSite, SIGNOR; PMID 29530922]
- Binding partners, no direction known: ACE [CA1, Cui2007, Wang; PMID 10944120]; CARD14 [CA1, Cui2007, Wang; PMID 9878069]; CREBBP [CA1, Cui2007, Wang; PMID 15059963]; EIF3A [Cui2007, HPRD, Wang; PMID 10611228]; EIF4A1 [BioGRID, Cui2007, DIP, DOMINO, HINT, HPRD, IntAct, Lit-BM-17, SPIKE, Wang; PMID 10611228, 23478064, 16932749, 16166382, 33961781, 35271311, 9372926, 17145710]; EIF4A2 [HPRD, SPIKE; PMID 11172724, 17145710, 17353931]; PABPC1 [CA1, Cui2007, Wang; PMID 10944120, 9195926]; SKIL [HPRD, SPIKE; PMID 15231748]

Intercellular roles and location: intracellular